# Spleen tyrosine kinase (gene SYK, UniProt Q32PK0, BMDBP01218)

Organism: Bos taurus
Type: enzyme
General function: Involved in ATP binding

## Associated metabolites
ADP

## Pathways
T Cell Receptor Signaling Pathway (SMP0120935)